Organism: Pseudomonas aeruginosa PAO1
Location: Cytoplasmic Membrane
General function: transmembrane transport

Protein: conserved hypothetical protein (PA1231)